Organism: Homo sapiens
Source: CollecTRI
Content: signed transcription factor to target gene interactions collected from curated and text-mined resources

Activated targets (4):
- TFEC (transcription factor EC): GEREDB; PMID 9973413
- MMP9 (matrix metallopeptidase 9): GEREDB; PMID 11556732, 16722933
- CYP24A1 (cytochrome P450 family 24 subfamily A member 1): GEREDB; PMID 19097033
- PIM3 (Pim-3 proto-oncogene, serine/threonine kinase): GEREDB; PMID 19154409

Repressed targets (2):
- BMP6 (bone morphogenetic protein 6): GEREDB; PMID 11108721
- RARA (retinoic acid receptor alpha): GEREDB; PMID 11108721

Targets with no sign in the literature, counted as activated by default (8):
- ETS1 (ETS proto-oncogene 1, transcription factor): TRRUST; PMID 22615925
- ETS2 (ETS proto-oncogene 2, transcription factor): TRRUST; PMID 22615925
- ETV6 (ETS variant transcription factor 6): TRRUST; PMID 22615925
- MGAT5 (alpha-1,6-mannosylglycoprotein 6-beta-N-acetylglucosaminyltransferase): GEREDB; PMID 8900148
- MMP1 (matrix metallopeptidase 1): GEREDB; PMID 11556732
- MMP2 (matrix metallopeptidase 2): GEREDB; PMID 16722933
- MMP3 (matrix metallopeptidase 3): GEREDB; PMID 11556732
- PRL (prolactin): GEREDB; PMID 12200232

Transcription factor: ETV7 (ETS variant transcription factor 7)
